MNXR122994: 5beta-cholestane-3alpha,7alpha,12alpha-triol 3-dehydrogenase

Reaction: NAD(P) + 5beta-cholestane-3alpha,7alpha,12alpha-triol = NAD(P)H + 7alpha,12alpha-dihydroxy-5beta-cholestan-3-one
Not balanced or not checked.
Compounds:
- NAD(P) (MNXM137; metacycM:NAD-P-OR-NOP), C21H25N7O14P2*, charge -1, SMILES [*]O[C@@H]1[C@H](O)[C@@H](COP(=O)([O-])OP(=O)([O-])OC[C@H]2O[C@@H]([N+]3=CC=CC(C(N)=O)=C3)[C@H](O)[C@@H]2O)O[C@H]1N1C=NC2=C(N)N=CN=C21
- 5beta-cholestane-3alpha,7alpha,12alpha-triol (MNXM730486; chebi:16496), C27H48O3, charge 0, SMILES CC(C)CCC[C@@H](C)[C@H]1CC[C@H]2[C@@H]3[C@H](O)C[C@@H]4C[C@H](O)CC[C@]4(C)[C@H]3C[C@H](O)[C@]12C
- NAD(P)H (MNXM162231; metacycM:NADH-P-OR-NOP), C21H26N7O14P2*, charge -2, SMILES [*]O[C@@H]1[C@H](O)[C@@H](COP(=O)([O-])OP(=O)([O-])OC[C@H]2O[C@@H](N3C=CCC(C(N)=O)=C3)[C@H](O)[C@@H]2O)O[C@H]1N1C=NC2=C1N=CN=C2N
- 7alpha,12alpha-dihydroxy-5beta-cholestan-3-one (MNXM727178; chebi:2288), C27H46O3, charge 0, SMILES CC(C)CCC[C@@H](C)[C@H]1CC[C@H]2[C@@H]3[C@H](O)C[C@@H]4CC(=O)CC[C@]4(C)[C@H]3C[C@H](O)[C@]12C
EC numbers: 1.1.1.213 (3alpha-hydroxysteroid dehydrogenase (Re-specific))

The same reaction in each source database:
- MetaCyc RXN-9796 (5beta-cholestane-3alpha,7alpha,12alpha-triol 3-dehydrogenase): 5beta-cholestane-3alpha,7alpha,12alpha-triol + NAD(P)+ <= 7alpha,12alpha-dihydroxy-5beta-cholestan-3-one + NAD(P)H + H+
- ModelSEED rxn25841 (RXN-9796.c; 5beta-cholestane-3alpha,7alpha,12alpha-triol 3-dehydrogenase): H+ + 7alpha,12alpha-Dihydroxy-5beta-cholestan-3-one + NADH-P-OR-NOP = 3alpha,7alpha,12alpha-Trihydroxycoprostane + NAD-P-OR-NOP
